Organism: Salinibacter ruber (strain DSM 13855 / M31)

Sub-pathway: (R)-pantoate from 3-methyl-2-oxobutanoate
Step 1 of 2: 3-methyl-2-oxobutanoate hydroxymethyltransferase, gene panB (SRU_1843), UniProt Q2S1H6, EC 2.1.2.11
  (6R)-5,10-methylene-5,6,7,8-tetrahydrofolate + 3-methyl-2-oxobutanoate + H2O = 2-dehydropantoate + (6S)-5,6,7,8-tetrahydrofolate [RHEA:11824]
  Cofactors: Mg(2+)
  Location: Cytoplasm
  Function: Catalyzes the reversible reaction in which hydroxymethyl group from 5,10-methylenetetrahydrofolate is transferred onto alpha-ketoisovalerate to form ketopantoate.
  Evidence for the pathway: by sequence model

Sub-pathway: beta-alanine from L-aspartate
Step 1 of 1: Aspartate 1-decarboxylase, gene panD (SRU_1412), UniProt Q2S2P5, EC 4.1.1.11
  L-aspartate + H(+) = beta-alanine + CO2 [RHEA:19497]
  Cofactors: pyruvate
  Location: Cytoplasm
  Function: Catalyzes the pyruvoyl-dependent decarboxylation of aspartate to produce beta-alanine.
  Evidence for the pathway: by sequence model

Sub-pathway: (R)-pantothenate from (R)-pantoate and beta-alanine
Step 1 of 1: Pantothenate synthetase, gene panC (SRU_1411), UniProt Q2S2P6, EC 6.3.2.1
  (R)-pantoate + beta-alanine + ATP = (R)-pantothenate + AMP + diphosphate + H(+) [RHEA:10912]
  Location: Cytoplasm
  Function: Catalyzes the condensation of pantoate with beta-alanine in an ATP-dependent reaction via a pantoyl-adenylate intermediate.
  Evidence for the pathway: by sequence model

Pathway: (R)-pantothenate biosynthesis (cofactor biosynthesis) in Salinibacter ruber (strain DSM 13855 / M31).
